Diethylstilbestrol
Danio rerio, Comparative Toxicogenomics Database, MeSH D004054

Diethylstilbestrol results in increased expression of protein:
- inhbab, lhcgr (PMID 23851042)
- ccnb1 (PMID 16336677)

Diethylstilbestrol results in increased expression of mRNA:
- cyp19a1b (PMID 11399458)
- cyp20a1 (PMID 26853319)
- vtg1 (PMID 29199129)

Diethylstilbestrol results in increased activity of protein:
- esr2a, esr2b (PMID 22045033)
- esr1 (PMID 22000336)

Diethylstilbestrol results in decreased methylation of promoter:
- cyp19a1b, ddx4 (PMID 26712470)

Diethylstilbestrol results in increased expression of mRNA alternative form:
- esr1 (PMID 24090614)

Interactions in context:
- Diethylstilbestrol binds to and results in increased activity of ESR1 protein (PMID 33049310)
- Diethylstilbestrol binds to and results in increased activity of ESR2A protein (PMID 33049310)
- Diethylstilbestrol binds to and results in increased activity of ESR2B protein (PMID 33049310)
- Diethylstilbestrol binds to and results in decreased activity of PPARG protein (PMID 33049310)
- [SULT1ST2 protein co-treated with Phosphoadenosine Phosphosulfate] affects the sulfation of Diethylstilbestrol (PMID 12943655)

Effects on cell and tissue processes:
- Diethylstilbestrol affects embryo development, in Embryo, Nonmammalian (PMID 33429043)
- Diethylstilbestrol affects embryo development, in Embryo, Nonmammalian, Yolk Sac (PMID 33429043)
- Diethylstilbestrol affects embryo development, in Embryo, Nonmammalian, Body Regions (PMID 33429043)
- Diethylstilbestrol affects embryo development, in Embryo, Nonmammalian, Tail (PMID 33429043)
- Diethylstilbestrol affects embryo development, in Embryo, Nonmammalian, Head (PMID 33429043)
- Fulvestrant inhibits the reaction [Diethylstilbestrol affects embryo development], in Embryo, Nonmammalian, Yolk Sac (PMID 33429043)
- Diethylstilbestrol results in decreased growth, in Embryo, Nonmammalian (PMID 33429043)
- Diethylstilbestrol affects hatching, in Embryo, Nonmammalian (PMID 33429043)
- Diethylstilbestrol results in decreased hatching, in Embryo, Nonmammalian (PMID 26712470)
- Diethylstilbestrol affects head development, in Embryo, Nonmammalian, Head (PMID 33429043)
- Diethylstilbestrol affects pericardium development, in Embryo, Nonmammalian, Pericardium (PMID 33429043)
- Fulvestrant inhibits the reaction [Diethylstilbestrol affects pericardium development], in Embryo, Nonmammalian, Pericardium (PMID 33429043)
